ALG13 (Saccharomyces cerevisiae): relations recorded in KEGG
The pairs below are inferred automatically from reactions and complexes. Any citations are for those, not for the pair itself.

ALG13 catalyses a step that follows the step catalysed by CHS1.
ALG13 catalyses a step that precedes the step catalysed by CHS1.